Events in order:
1. Molecular initiating event: Inhibition, Cyclooxygenase activity [molecular level]
2. Key event: Reduced, Prostaglandin F2alpha synthesis, ovary [organ level]
3. Key event: Reduced, Prostaglandin F2alpha concentration, plasma [individual level]
4. Key event: Reduced, Spawning behavior [individual level]
5. Key event: Reduced, Ability to attract spawning mates [individual level]
6. Adverse outcome: Reduced, Reproductive Success [individual level]
7. Adverse outcome: Decrease, Population growth rate [population level]

Causal links:
- Inhibition, Cyclooxygenase activity -> Reduced, Prostaglandin F2alpha synthesis, ovary (adjacent, evidence low, quantitative understanding low)
- Reduced, Prostaglandin F2alpha synthesis, ovary -> Reduced, Prostaglandin F2alpha concentration, plasma (adjacent, evidence moderate, quantitative understanding low)
- Reduced, Prostaglandin F2alpha concentration, plasma -> Reduced, Spawning behavior (adjacent, evidence high, quantitative understanding low)
- Reduced, Spawning behavior -> Reduced, Ability to attract spawning mates (adjacent, evidence moderate, quantitative understanding low)
- Reduced, Ability to attract spawning mates -> Reduced, Reproductive Success (adjacent, evidence moderate, quantitative understanding low)
- Reduced, Reproductive Success -> Decrease, Population growth rate (adjacent, evidence high, quantitative understanding high)

Taxa (evidence): goldfish (high)
Life stages: Adult, reproductively mature (high)
Sex: Female (high)

Name: Cyclooxygenase inhibition leading to reproductive dysfunction via inhibition of female spawning behavior
Adverse outcome pathway 100, AOP-Wiki. Short name: Cyclooxygenase inhibition  2

Evidence for chemical initiation (Inhibition, Cyclooxygenase activity):
Non-steroidal anti-inflammatory drugs have been specifically designed to inhibit cyclooxygenase active site of PTGS; these mechanisms of inhibition are well characterized (Simmons et al, 2004). NSAIDs interfere with COX site via multiple mechanisms including competitive inhibition (most NSAIDs compete for active site with arachidonic acid) and covalent modification (irreversible acetylation) of COX (e.g., aspirin) (Simmons et al., 2004; Willoughby et al., 2011). NSAIDs display different levels of selectivity for the COX-1 vs. COX-2 isoforms (Simmons et al., 2004). Majority of NSAIDs inhibit both isoforms (with variable levels of selectivity for COX-1 vs. COX-2), but several have been designed to preferentially inhibit COX-2 (Bacchi et al., 2012). Recently, COX-1 specific inhibitors have been developed and their therapeutic potential is being explored (Liedtke et al., 2012). Most extensive evidence regarding chemical initiation of this event comes from the mammalian literature and relates to NSAIDs.
In addition to NSAIDs, common environmental contaminants of diverse chemical structures and uses (e.g., parabens, phthalates, benzophenones) have been postulated to inhibit prostaglandin synthesis via COX inhibition (Kristensen et al., 2011). U.S. EPA’s high throughput screening program (ACToR, epa.gov) indicated COX as a frequent contaminant target - 61% of 143 tested chemicals inhibited COX-1 and 59% of 106 inhibited COX-2 activity. Several chemicals were either similar in potency (e.g., monobutylphthalate) or more potent than NSAIDs (e.g., insecticide emamectin benzoate and industrial intermediary 1-Chloro-4-nitrobenzene were more potent inhibitors of COX2 than NSAID celecoxib, which was specifically designed to inhibit COX-2). Mechanisms of inhibition for these chemicals are not well elucidated.

Regulatory relevance (Decrease, Population growth rate):
Maintenance of sustainable fish and wildlife populations (i.e., adequate to ensure long-term delivery of valued ecosystem services) is a widely accepted regulatory goal upon which risk assessments and risk management decisions are based.